A compound

Properties:
  Formula: C14H30N4O2
  Exact mass: 286.2369
  Mol weight: 286.41

The compound described above: N1,N12-Diacetylspermine
KEGG compound C03413

Cross-references:
  CAS: 61345-83-3
  PubChem: 6242
  ChEBI: 178484 28101
  J-GLOBAL: J393.742I
